MNXR156515: Lipopolysaccharide with a long O-antigen consisting of 15 repeat units group O:41 export

Reaction: Periplasmic lipopolysaccharide group O:41 with a very long O antigen polysaccharide [side 1] = Periplasmic lipopolysaccharide group O:41 with a very long O antigen polysaccharide [side 2]
Mass and charge balanced. Transport between compartments.
Compounds:
- Periplasmic lipopolysaccharide group O:41 with a very long O antigen polysaccharide (MNXM1092129; biggM:LPS41__L)

The same reaction in each source database:
- BiGG EX_LPS41__L_e (Lipopolysaccharide with a long O-antigen consisting of 15 repeat units group O:41 export): Periplasmic lipopolysaccharide group O:41 with a very long O antigen polysaccharide [model boundary] = Periplasmic lipopolysaccharide group O:41 with a very long O antigen polysaccharide [extracellular]
- BiGG LPS41TL (Lipopolysaccharide with long O-antigen consisting of 25 repeat units group O:41 lpt translocase via ATP binding cassette): Periplasmic lipopolysaccharide group O:41 with a very long O antigen polysaccharide [extracellular] = Periplasmic lipopolysaccharide group O:41 with a very long O antigen polysaccharide [periplasm]
